Organism: Homo sapiens

Regulation collected from pathway and interaction resources:
AR (Androgen receptor) regulates transcription of [this gene product] [HTRIdb; PMID 20610535]
FOXP3 (Forkhead box protein P3) regulates transcription of [this gene product] [HTRIdb; PMID 20554955]
Binding partners, no direction known: CRK [DOMINO, SPIKE; PMID 17474147]; MAGEA11 [HPRD, SPIKE; PMID 16189514]; NCK1 [DOMINO, SPIKE; PMID 17474147]; PLCG1 [DOMINO, InnateDB, SPIKE; PMID 17474147]; SNX4 [HINT, HuRI, IntAct; PMID 23085988, 33961781, 35271311, 32296183]; TEX11 [HPRD, IntAct, SPIKE; PMID 16189514, 25416956, 16713569]

Intercellular roles and location: intracellular

Target: SNX7
Identifier: Q9UNH6
Protein name: Sorting nexin-7